Neuronal System

Organism: Homo sapiens
Source: Reactome R-HSA-112316; GO: chemical synaptic transmission (GO:0007268)

Sub-pathways:
- Potassium Channels
- Protein-protein interactions at synapses
- Transmission across Electrical Synapses
- Transmission across Chemical Synapses

The human brain contains at least 100 billion neurons, each with the ability to influence many other cells. Clearly, highly sophisticated and efficient mechanisms are needed to enable communication among this astronomical number of elements. This communication occurs across synapses, the functional connection between neurons. Synapses can be divided into two general classes: electrical synapses and chemical synapses. Electrical synapses permit direct, passive flow of electrical current from one neuron to another. The current flows through gap junctions, specialized membrane channels that connect the two cells. Chemical synapses enable cell-to-cell communication using neurotransmitter release. Neurotransmitters are chemical agents released by presynaptic neurons that trigger a secondary current flow in postsynaptic neurons by activating specific receptor molecules. Neurotransmitter secretion is triggered by the influx of Ca2+ through voltage-gated channels, which gives rise to a transient increase in Ca2+ concentration within the presynaptic terminal. The rise in Ca2+ concentration causes synaptic vesicles (the presynaptic organelles that store neurotransmitters) to fuse with the presynaptic plasma membrane and release their contents into the space between the pre- and postsynaptic cells.

Genes (sub-pathways included) (393): ABAT, ABCC8, ABCC9, ACHE, ACTN2, ADCY1, ADCY2, ADCY3, ADCY4, ADCY5, ADCY6, ADCY7, ADCY8, ADCY9, AKAP5, ALDH2, ALDH5A1, AP2A1, AP2A2, AP2B1, AP2M1, AP2S1, APBA1, APBA2, APBA3, ARHGEF7, ARHGEF9, ARL6IP5, BCHE, BEGAIN, CACNA1A, CACNA1B, CACNA1E, CACNA2D1, CACNA2D2, CACNA2D3, CACNB1, CACNB2, CACNB3, CACNB4, CACNG2, CACNG3, CACNG4, CACNG8, CALM1, CAMK1, CAMK2A, CAMK2B, CAMK2D, CAMK2G, CAMK4, CAMKK1, CAMKK2, CASK, CHAT, CHRNA1, CHRNA2, CHRNA3, CHRNA4, CHRNA5, CHRNA6, CHRNA7, CHRNA9, CHRNB2, CHRNB3, CHRNB4, CHRND, CHRNE, CHRNG, COMT, CPLX1, CREB1, DBNL, DLG1, DLG2, DLG3, DLG4, DLGAP1, DLGAP2, DLGAP3, DLGAP4, DNAJC5, EPB41, EPB41L1, EPB41L2, EPB41L3, EPB41L5, ERBB4, FLOT1, FLOT2, GABBR1, GABBR2, GABRA1, GABRA2, GABRA3, GABRA4, GABRA5, GABRA6, GABRB1, GABRB2, GABRB3, GABRG2, GABRG3, GABRQ, GABRR1, GABRR2, GABRR3, GAD1, GAD2, GIT1, GJA10, GJC1, GJD2, GLRA1, GLRA2, GLRA3, GLRB, GLS, GLS2, GLUL, GNAI1, GNAI2, GNAI3, GNAL, GNAT3, GNB1, GNB2, GNB3, GNB4, GNB5, GNG10, GNG11, GNG12, GNG13, GNG2, GNG3, GNG4, GNG5, GNG7, GNG8, GNGT1, GNGT2, GRIA1, GRIA2, GRIA3, GRIA4, GRIK1, GRIK2, GRIK3, GRIK4, GRIK5, GRIN1, GRIN2A, GRIN2B, GRIN2C, GRIN2D, GRIN3A, GRIN3B, GRIP1, GRIP2, GRM1, GRM5, HCN1, HCN2, HCN3, HCN4, HOMER1, HOMER2, HOMER3, HRAS, HSPA8, HTR3A, HTR3B, HTR3C, HTR3D, HTR3E, IL1RAP, IL1RAPL1, IL1RAPL2, KCNA1, KCNA10, KCNA2, KCNA3, KCNA4, KCNA5, KCNA6, KCNA7, KCNAB1, KCNAB2, KCNAB3, KCNB1, KCNB2, KCNC1, KCNC2, KCNC3, KCNC4, KCND1, KCND2, KCND3, KCNF1, KCNG1, KCNG2, KCNG3, KCNG4, KCNH1, KCNH2, KCNH3, KCNH4, KCNH5, KCNH6, KCNH7, KCNH8, KCNJ1, KCNJ10, KCNJ11, KCNJ12, KCNJ14, KCNJ15, KCNJ16, KCNJ2, KCNJ3, KCNJ4, KCNJ5, KCNJ6, KCNJ8, KCNJ9, KCNK1, KCNK10, KCNK13, KCNK16, KCNK17, KCNK18, KCNK2, KCNK3, KCNK4, KCNK6, KCNK7, KCNK9, KCNMA1, KCNMB1, KCNMB2, KCNMB3, KCNMB4, KCNN1, KCNN2, KCNN3, KCNN4, KCNQ1, KCNQ2, KCNQ3, KCNQ4, KCNQ5, KCNS1, KCNS2, KCNS3, KCNV1, KCNV2, KIF17, KPNA2, KRAS, LIN7A, LIN7B, LIN7C, LRFN1, LRFN2, LRFN3, LRFN4, LRRC4B, LRRC7, LRRTM1, LRRTM2, LRRTM3, LRRTM4, LRTOMT, MAOA, MAPK1, MAPK3, MAPT, MDM2, MYO6, NAAA, NBEA, NCALD, NEFL, NLGN1, NLGN2, NLGN3, NLGN4X, NLGN4Y, NPTN, NRAS, NRG1, NRGN, NRXN1, NRXN2, NRXN3, NSF, NTRK3, PANX1, PANX2, PDLIM5, PDPK1, PICK1, PLCB1, PLCB2, PLCB3, PPFIA1, PPFIA2, PPFIA3, PPFIA4, PPFIBP1, PPFIBP2, PPM1E, PPM1F, PRKAA1, PRKAA2, PRKAB1, PRKAB2, PRKACA, PRKACB, PRKACG, PRKAG1, PRKAG2, PRKAG3, PRKAR1A, PRKAR1B, PRKAR2A, PRKAR2B, PRKCA, PRKCB, PRKCG, PRKX, PTPRD, PTPRF, PTPRS, RAB3A, RAC1, RASGRF1, RASGRF2, RIMS1, RPS6KA1, RPS6KA2, RPS6KA3, RPS6KA6, RTN3, SHANK1, SHANK2, SHANK3, SHARPIN, SIPA1L1, SLC17A7, SLC18A2, SLC18A3, SLC1A1, SLC1A2, SLC1A3, SLC1A6, SLC1A7, SLC22A1, SLC22A2, SLC32A1, SLC38A1, SLC38A2, SLC5A7, SLC6A1, SLC6A11, SLC6A12, SLC6A13, SLC6A3, SLC6A4, SLITRK1, SLITRK2, SLITRK3, SLITRK4, SLITRK5, SLITRK6, SNAP25, SRC, STX1A, STXBP1, SYN1, SYN2, SYN3, SYT1, SYT10, SYT12, SYT2, SYT7, SYT9, TSPAN7, TSPOAP1, UNC13B, VAMP2